Data on one enzyme class from the literature (BRENDA)
Reaction: 2 alpha,alpha-trehalose 6-mycolate = alpha,alpha-trehalose + alpha,alpha-trehalose 6,6'-bismycolate

Reaction and mechanism:
- 2 alpha,alpha-trehalose 6-mycolate = alpha,alpha-trehalose + alpha,alpha-trehalose 6,6'-bismycolate (reaction catalyzed by 3 members of the Ag85 complex in vitro, namely FbpA, FbpB and FbpC2); Mycobacterium tuberculosis [Kreme 2002]
- 2 alpha,alpha-trehalose 6-mycolate = alpha,alpha-trehalose + alpha,alpha-trehalose 6,6'-bismycolate (reaction catalyzed by antigen 85B complex involved in cell wall biosynthesis. Previously unsuspected role of 85B protein in pathogenesis of tuberculosis); Mycobacterium tuberculosis [Wilkinson 2001]
- 2 alpha,alpha-trehalose 6-mycolate = alpha,alpha-trehalose + alpha,alpha-trehalose 6,6'-bismycolate (reaction mechanism via enzyme complexed with the tetrahedral transition state and mycolic acid covalently attached to the enzyme, the catalytic triad is formed by Ser124, Glu228 and His260); Mycobacterium avium, Mycobacterium tuberculosis [Gobec 2007, Kovac 2006]

Natural substrates and products:
- the enzyme, in form of DNA and protein or peptide fragments, is immunogenic in C57BL/6 mice and effective as tuberculosis vaccine against Mycobacterium tuberculosis strain H37Rv, alone and especially in combination with PstS3 DNA and/or protein, detailed overview; Mycobacterium tuberculosis variant bovis [Romano 2006]
- 2 alpha,alpha-trehalose 6-mycolate -> alpha,alpha-trehalose + alpha,alpha-trehalose 6,6'-bismycolate; Mycobacterium tuberculosis [Gahoi 2012, Backus 2011]
- 2 alpha,alpha-trehalose 6-mycolate <=> alpha,alpha-trehalose + alpha,alpha-trehalose 6,6'-bismycolate; Mycolicibacterium smegmatis [Sathyamoorthy 1987]
- alpha,alpha-trehalose 6-mycolate + alpha,alpha-trehalose <=> alpha,alpha-trehalose + alpha,alpha-trehalose 6-mycolate; Mycolicibacterium smegmatis [Sathyamoorthy 1987]
- alpha,alpha-trehalose 6-mycolate -> alpha,alpha-trehalose + alpha,alpha-trehalose 6,6'-bismycolate; Mycobacterium avium, Mycobacterium tuberculosis, Mycobacterium tuberculosis H37Rv [Gobec 2007, Kovac 2006]

Substrates and products:
- enzyme additionally catalyzes the transfer of the fatty acid residue to yield O-acylated polypeptides; Corynebacterium glutamicum, Corynebacterium glutamicum DSM 20300 [Huc 2013]
- evaluation of the substrate tolerance of Ag85 isoforms, development of a broad Ag85 substrate, overview. Modifications on every position of the sugar scaffold are tolerated, including even C-1 methyl groups at the crowded anomeric linkages, positive charges, such as in the 2-amino-trehalose and even stereochemically incorrect 2,2'-di-fluoro-alpha,beta-mannotrehalose. Even a previously reported inhibitor 6-azido-trehalose, and putative tetrahedral intermediate analogs, such as trehalose-6-phosphate, are also processed. 2,2'-dideoxy-lyxo-trehalose is no substrate; Mycobacterium tuberculosis [Backus 2011]
- exchange of mycolyl group, highly specific for alpha,alpha'-trehalose as the mycolate acceptor, less specific for the acyl donor group; Mycolicibacterium smegmatis [Sathyamoorthy 1987]
- the binding of the incoming acceptor molecule drives the protein to form an active conformation, the second half-reaction could therefore proceed through a direct or indirect activation pathway upon acceptor molecule binding. The beta-hydroxy group of mycolic acid plays a direct role in the second half-reaction of Ag85 catalysis; Mycobacterium tuberculosis, Mycobacterium tuberculosis CDC 1551 [Goins 2018]
- 2 alpha,alpha-trehalose 6-monomycolate -> alpha,alpha-trehalose 6,6'-dimycolate + alpha,alpha-trehalose; Mycobacterium avium [Hiromasa 2008]
- 2 alpha,alpha-trehalose 6-monomycolate -> alpha,alpha-trehalose 6,6'-dimycolate + alpha,alpha-trehalose (addition of glucose to this reaction condition results in decreased TDM production in a dose-dependent manner, which is associated with an increase in glucose monomycolate); Mycobacterium avium [Matsunaga 2008]
- 2 alpha,alpha-trehalose 6-monomycolate -> alpha,alpha-trehalose 6,6'-dimycolate + alpha,alpha-trehalose (substrate contains alpha-branched long-chain fatty acids. Only tiny amounts of trehalose dimycolate are detected. It is shown that FbpA mycolyltransferase from Mycobacterium leprae retains the ability to transfer unbranched but not alpha-branched fatty acids); Mycobacterium leprae [Hiromasa 2008]
- alpha,alpha'-trehalose 6-monomycolate + alpha,alpha'-trehalose 6-monomycolate -> alpha,alpha'-trehalose 6,6'-dimycolate + alpha,alpha'-trehalose; Mycolicibacterium smegmatis [Elamin 2009]
- alpha,alpha-trehalose 6,6'-dimycolate + PorA -> alpha,alpha-trehalose 6-monomycolate + mycoloyl-PorA (O-acylation of pore-forming protein); Corynebacterium glutamicum, Corynebacterium glutamicum DSM 20300 [Huc 2013]
- alpha,alpha-trehalose 6,6'-dimycolate + PorH -> alpha,alpha-trehalose 6-monomycolate + mycoloyl-PorH (O-acylation of pore-forming protein); Corynebacterium glutamicum, Corynebacterium glutamicum DSM 20300 [Huc 2013]
- alpha,alpha-trehalose 6-palmitate + trehalose <=> alpha,alpha-trehalose + alpha,alpha-trehalose 6-palmitate; Mycolicibacterium smegmatis [Sathyamoorthy 1987]
- alpha,alpha-trehalose monomycolate + D-glucose -> D-glucose monomycolate + alpha,alpha-trehalose (D-glucose is used as an alternative acceptor substrate. FbpA mycolyltransferase from Mycobacterium leprae shows only trace of glucose monomycolate is detected); Mycobacterium leprae [Hiromasa 2008]
- alpha,alpha-trehalose monomycolate + D-glucose -> D-glucose monomycolate + alpha,alpha-trehalose (Mycobacterium tuberculosis and Mycobacterium avium, replace TDM with glucose monomycolate by borrowing host-derived glucose as an alternative substrate for the FbpA mycolyltransferase); Mycobacterium avium [Hiromasa 2008]
- alpha,alpha-trehalose monomycolate + D-glucose -> D-glucose monomycolate + alpha,alpha-trehalose (trehalose dimycolate production decreases in a dose-dependent manner when glucose is added to the medium. It is hypothesized that trehalose monomycolate and glucose compete for access to the acceptor site of the Ag85A, and the enzyme preferentially catalyzes biosynthesis of glucose monomycolate, rather than trehalose dimycolate, when glucose is readily available); Mycobacterium avium [Matsunaga 2008]

Cofactors:
- no requirement of cofactors such as ATP or CoA; Mycolicibacterium smegmatis [Sathyamoorthy 1987]

Inhibitors (-):
- design and synthesis of a trehalose analogue library for identification of Ag85 inhibitors, modifications of the trehalose scaffold, overview; Mycobacterium tuberculosis [Backus 2011]
- design of mechanism-based inhibitors, growth inhibition assay, molecular docking, 2-(1,3-dioxo-1,3-dihydro-2H-isoindol-2-yl)ethyl 1-butanesulfonate and 2-(1,3-dioxo-1,3-dihydro-2H-isoindol-2-yl)ethyl 1-octanesulfonate show no enzyme inhibition but are selectively cytotoxic against the breast cancer cell line MDA-MB231, overview; Mycobacterium tuberculosis [Kovac 2006]
- design of mechanism-based inhibitors, growth inhibition assay, molecular docking, overview; Mycobacterium avium [Gobec 2007]
- inhibitor screening by molecular docking, overview; Mycobacterium tuberculosis [Gahoi 2012]
- (1,3-dioxo-1,3-dihydro-2H-isoindol-2-yl)-methyl ethyl butylphosphonate (IC50: 0.010 mM); Mycobacterium avium [Gobec 2007]
- (1,3-dioxo-1,3-dihydro-2H-isoindol-2-yl)-methyl ethyl tetradecylphosphonate (IC50: 0.0410 mM); Mycobacterium avium [Gobec 2007]
- (1,3-dioxo-1,3-dihydro-2H-isoindol-2-yl)methyl ethyl heptylphosphonate (IC50: 0.0013 mM); Mycobacterium avium [Gobec 2007]
- (1,3-dioxo-1,3-dihydro-2H-isoindol-2-yl)methyl ethyl nonylphosphonate (IC50: 0.0871 mM); Mycobacterium avium [Gobec 2007]
- (2S)-N-hydroxy-1-[4-(1,1'-biphenyl)-3,6-dihydropyridine-1(2H)-sulfonyl]piperidine-2-carboxamide compound identified by virtual screening, shows considerable hydrogen bonds with Ag85C during 100 ns simulation and predicted to be non-hepatotoxic, non-carcinogen, non-mutagenic and non-cytotoxic; Mycobacterium tuberculosis [Pant 2020]
- 1-(3-phenoxy)benzyl 1-octanesulfonate (IC50: 0.0043 mM); Mycobacterium tuberculosis [Kovac 2006]
- 1-[(2S)-2-benzyl-2-(hydroxymethyl)morpholin-4-yl]-2-pyrimidin-2-yloxyethanone compound identified by virtual screening, shows considerable hydrogen bonds with Ag85C during 100 ns simulation and predicted to be non-hepatotoxic, non-carcinogen, non-mutagenic and non-cytotoxic; Mycobacterium tuberculosis [Pant 2020]
- 2-(1,3-dioxo-1,3-dihydro-2H-isoindol-2-yl)-ethyl ethyl butylphosphonate (IC50: 0.0507 mM); Mycobacterium avium [Gobec 2007]
- 2-(1,3-dioxo-1,3-dihydro-2H-isoindol-2-yl)-ethyl ethyl nonylphosphonate (IC50: 0.0257 mM); Mycobacterium avium [Gobec 2007]
- 2-[[[(3R*,4R*)-4-(hydroxymethyl)-1-(2-methoxy-3-methylbenzoyl)pyrrolidin-3-yl]methyl](methyl)amino]ethanol compound identified by virtual screening, shows considerable hydrogen bonds with Ag85C during 100 ns simulation and predicted to be non-hepatotoxic, non-carcinogen, non-mutagenic and non-cytotoxic; Mycobacterium tuberculosis [Pant 2020]
- 2-amino-6-propyl-4,5,6,7-tetrahydro-1-benzothiophene-3-carbonitrile (i.e. I3-AG85, enzyme inhibition leads to accumulation of trehalose monomycolate and disruption of the bacterial envelope, I3-AG85 also inhibits Mycobacterium tuberculosis survival in infected primary macrophages. Binding of I3-AG85 to Ag85C is similar to its binding to the artificial substrate octylthioglucoside, overview); Mycobacterium tuberculosis [Warrier 2012]
- 2-phenylethanol; Mycobacterium avium [Gobec 2007]
- 3,4,5-trimethoxybenzylphosphonate (IC50: 0.102 mM); Mycobacterium avium [Gobec 2007]
- 3-Phenoxybenzyl alcohol (trehalose mimetic inhibitor); Mycobacterium tuberculosis [Kovac 2006]
- 4-(phthalimido)butanol; Mycobacterium avium [Gobec 2007]
- 6-azido-6-deoxytrehalose (inhibits all three members of Ag85 complex in vitro); Mycobacterium tuberculosis [Kreme 2002]
- [(1R,2S,4S,5S,7R,9S,10S)-12-(hydroxymethyl)-4,5,15-trimethoxy-4,5-dimethyl-3,6,17-trioxatetracyclo[8.7.0.02,7.011,16]heptadeca-11,13,15-trien-9-yl]methanol compound identified by virtual screening, shows considerable hydrogen bonds with Ag85C during 100 ns simulation and predicted to be non-hepatotoxic, non-carcinogen, non-mutagenic and non-cytotoxic; Mycobacterium tuberculosis [Pant 2020]
- ACP (0.00056 mg/0.6 ml, 68% reduction of activity); Mycolicibacterium smegmatis [Sathyamoorthy 1987]
- ethyl 3-phenoxybenzyl butylphosphonate; Mycobacterium tuberculosis [Gahoi 2012]
- ethyl 3-phenoxybenzyl butylphosphonate (IC50: 0.002 mM); Mycobacterium avium [Gobec 2007]
- ethyl 3-phenoxybenzyl heptylphosphonate (IC50: 0.021 mM); Mycobacterium avium [Gobec 2007]
- ethyl 3-phenoxybenzyl hexylphosphonate (IC50: 0.0426 mM); Mycobacterium avium [Gobec 2007]
- ethyl 3-phenoxybenzyl nonylphosphonate (IC50: 0.0148 mM); Mycobacterium avium [Gobec 2007]
- ethyl 3-phenoxybenzyl tetradecylphosphonate (IC50: 0.862 mM); Mycobacterium avium [Gobec 2007]
- ethyl hydrogen 2-phenylethyl phosphonate (IC50: 0.225 mM); Mycobacterium avium [Gobec 2007]
- ethyl hydrogen 4-(1,3-dioxo-1,3-dihydro-2H-isoindol-2-yl)butylphosphonate (IC50: 0.110 mM); Mycobacterium avium [Gobec 2007]
- ethyl hydrogen butylphosphonate (IC50: 0.431 mM); Mycobacterium avium [Gobec 2007]
- ethyl hydrogen heptylphosphonate (IC50: 0.0011 mM); Mycobacterium avium [Gobec 2007]
- ethyl hydrogen hexylphosphonate (IC50: 0.0036 mM); Mycobacterium avium [Gobec 2007]
- ethyl hydrogen nonylphosphonate (IC50: 0.471 mM); Mycobacterium avium [Gobec 2007]
- iodoacetamide (16.7 mM, 53% decrease of activity); Mycolicibacterium smegmatis [Sathyamoorthy 1987]
- MgCl2 (16 mM, 91% inhibition); Mycolicibacterium smegmatis [Sathyamoorthy 1987]
- N-(hydroxyethyl)phthalimide (trehalose mimetic inhibitor); Mycobacterium tuberculosis [Kovac 2006]
- N-(omega-hydroxyalky)phthalimide; Mycobacterium avium [Gobec 2007]
- tetrahydrolipstatin (covalent inhibition. The enzyme undergoes structural changes upon acylation, and positioning of the peptidyl arm of tetrahydrolipstain limits hydrolysis of the acyl-enzyme adduct); Mycobacterium tuberculosis [Goins 2018]
- Tween 80 (strong, might disrupt necessary structure of the TM vesicle/micelle); Mycolicibacterium smegmatis [Sathyamoorthy 1987]

IC50:
- 0.0011 mM for ethyl hydrogen heptylphosphonate (IC50: 0.0011 mM); Mycobacterium avium [Gobec 2007]
- 0.0013 mM for (1,3-dioxo-1,3-dihydro-2H-isoindol-2-yl)methyl ethyl heptylphosphonate (IC50: 0.0013 mM); Mycobacterium avium [Gobec 2007]
- 0.002 mM for ethyl 3-phenoxybenzyl butylphosphonate (IC50: 0.002 mM); Mycobacterium avium [Gobec 2007]
- 0.002 mM for ethyl 3-phenoxybenzyl butylphosphonate (pH and temperature not specified in the publication); Mycobacterium tuberculosis [Gahoi 2012]
- 0.0036 mM for ethyl hydrogen hexylphosphonate (IC50: 0.0036 mM); Mycobacterium avium [Gobec 2007]
- 0.0043 mM for 1-(3-phenoxy)benzyl 1-octanesulfonate (IC50: 0.0043 mM); Mycobacterium tuberculosis [Kovac 2006]
- 0.01 mM for (1,3-dioxo-1,3-dihydro-2H-isoindol-2-yl)-methyl ethyl butylphosphonate (IC50: 0.010 mM); Mycobacterium avium [Gobec 2007]
- 0.0148 mM for ethyl 3-phenoxybenzyl nonylphosphonate (IC50: 0.0148 mM); Mycobacterium avium [Gobec 2007]
- 0.021 mM for ethyl 3-phenoxybenzyl heptylphosphonate (IC50: 0.021 mM); Mycobacterium avium [Gobec 2007]
- 0.0257 mM for 2-(1,3-dioxo-1,3-dihydro-2H-isoindol-2-yl)-ethyl ethyl nonylphosphonate (IC50: 0.0257 mM); Mycobacterium avium [Gobec 2007]
- 0.041 mM for (1,3-dioxo-1,3-dihydro-2H-isoindol-2-yl)-methyl ethyl tetradecylphosphonate (IC50: 0.0410 mM); Mycobacterium avium [Gobec 2007]
- 0.0426 mM for ethyl 3-phenoxybenzyl hexylphosphonate (IC50: 0.0426 mM); Mycobacterium avium [Gobec 2007]
- 0.0507 mM for 2-(1,3-dioxo-1,3-dihydro-2H-isoindol-2-yl)-ethyl ethyl butylphosphonate (IC50: 0.0507 mM); Mycobacterium avium [Gobec 2007]
- 0.0871 mM for (1,3-dioxo-1,3-dihydro-2H-isoindol-2-yl)methyl ethyl nonylphosphonate (IC50: 0.0871 mM); Mycobacterium avium [Gobec 2007]
- 0.102 mM for 3,4,5-trimethoxybenzylphosphonate (IC50: 0.102 mM); Mycobacterium avium [Gobec 2007]
- 0.11 mM for ethyl hydrogen 4-(1,3-dioxo-1,3-dihydro-2H-isoindol-2-yl)butylphosphonate (IC50: 0.110 mM); Mycobacterium avium [Gobec 2007]
- 0.225 mM for ethyl hydrogen 2-phenylethyl phosphonate (IC50: 0.225 mM); Mycobacterium avium [Gobec 2007]
- 0.431 mM for ethyl hydrogen butylphosphonate (IC50: 0.431 mM); Mycobacterium avium [Gobec 2007]
- 0.471 mM for ethyl hydrogen nonylphosphonate (IC50: 0.471 mM); Mycobacterium avium [Gobec 2007]
- 0.862 mM for ethyl 3-phenoxybenzyl tetradecylphosphonate (IC50: 0.862 mM); Mycobacterium avium [Gobec 2007]

KM:
- 0.0083 mM for trehalose; Mycolicibacterium smegmatis [Sathyamoorthy 1987]
- 0.043 mM for alpha,alpha-trehalose 6-monomycolate (mutant L130S, short-chain trehalose monomycolate is used as a substrate, Vmax: 4.27 nmol/min/nmol); Mycobacterium leprae [Hiromasa 2008]
- 0.1296 mM for alpha,alpha-trehalose 6-monomycolate (pH 5.7, 37°C); Mycolicibacterium smegmatis [Elamin 2009]
- 0.459 mM for alpha,alpha-trehalose 6-monomycolate (wild-type, short-chain trehalose monomycolate is used as a substrate, Vmax: 3.83 nmol/min/nmol); Mycobacterium leprae [Hiromasa 2008]

kcat:
- 1.09 s-1 for alpha,alpha-trehalose 6-monomycolate (pH 5.7, 37°C); Mycolicibacterium smegmatis [Elamin 2009]

Specific activity:
- compared to FbpA of Mycobacterium leprae activity of FbpA is strikingly enhanced in Mycobacterium avium; Mycobacterium avium [Hiromasa 2008]
- compared to FbpA of Mycobacterium tuberculosis and Mycobacterium avium activity of FbpA is reduced in Mycobacterium leprae; Mycobacterium leprae [Hiromasa 2008]
- 0.00779 µmol/min/mg; Mycolicibacterium smegmatis [Sathyamoorthy 1987]

Function:
- evolution (members of the Ag85 family, Ag85A, Ag85B, and Ag85C, share high sequence and structural homology characterized by an alpha,beta-hydrolase fold and a hydrophobic fibronectin-binding domain. Their active sites are highly conserved, featuring a histidine, aspartic acid or glutamic acid and serine catalytic triad, a hydrophobic tunnel for the lipids and two trehalose binding sites); Mycobacterium tuberculosis [Backus 2011]
- malfunction (inhibition of Ag85 protein family enzymes through substrate analogs hinders growth of mycobacteria and inhibition of Ag85C leads to accumulation of trehalose monomycolate); Mycobacterium tuberculosis [Warrier 2012]
- metabolism (glucose causes Mycobacterium avium to down-regulate trehalose dimycolate expression while up-regulating glucose monomycolate. In vitro, the mechanism of reciprocal regulation of trehalose dimycolate and glucose monomycolate involves competitive substrate selection by antigen 85A. The switch from trehalose dimycolate to glucose monomycolate biosynthesis occurs near the physiological concentration of glucose present in mammalian hosts. Furthermore, it is demonstrated that glucose monomycolate is produced in vivo by mcobacteria in mouse lung); Mycobacterium avium [Matsunaga 2008]
- physiological function (inactivation of corynomycoloyl transferase C specifically abolishes the O-modification of the pore-forming proteins PorA and PorH, which is critical for their biological activity); Corynebacterium glutamicum [Huc 2013]
- physiological function (the enzyme is responsible for converting trehalose monomycolate to trehalose dimycolate, which contributes to cell wall stability); Mycobacterium tuberculosis [Gahoi 2012]
- physiological function (the mycoloyl transferase activity of antigen 85 (Ag85) protein family, consisting of Ag85A, -B, and -C, generates trehalose dimycolate, an envelope lipid essential for Mycobacterium tuberculosis virulence, and cell wall arabinogalactan-linked mycolic acids); Mycobacterium tuberculosis [Warrier 2012]

Variants:
- deletion mutant of enzyme genes cmytA and cmytB. Double mutant fails to grow at 34°C. It exhibits a growth defect and forms segmentation-defective cells at 30°C. Double mutant elaborates 60% less cell-wall-bound corynomycolates and produces less crystalline surface layer proteins than wild-type; Corynebacterium glutamicum [Kacem 2004]
- L130S (leucine at position 130 of Mycobacterium leprae FbpA limits access of mycolate-containing glycolipid substrates to their binding site. Mutant L130S exhibits an enhanced mycosyltransferase activity compared to wild-type while the ability to transfer the unbranched acyl chain is unchanged. Km (substrate: short-chain trehalose monomycolate): 0.043 mM, sharply decreased compared to wild-type); Mycobacterium leprae [Hiromasa 2008]
- S130L (mutant S130L of Mycobacterium avium exhibits a reduced mycosyltransferase activity compared to wild-type); Mycobacterium avium [Hiromasa 2008]
- S148A (mutant lacks observable transesterase activity but exhibits hydrolase activity at a lower level than that of wild-type); Mycobacterium tuberculosis [Goins 2018]
- S148T (mutant lacks observable transesterase activity but exhibits hydrolase activity at a lower level than that of wild-type); Mycobacterium tuberculosis [Goins 2018]
- S189V (mutation in putative catalytic serine, complete loss of mycoloyltransferase activity); Corynebacterium glutamicum [Huc 2013]

Subunits:
- monomer (1 * 25000, SDS-PAGE); Mycolicibacterium smegmatis [Sathyamoorthy 1987]
- monomer (FbpA: 1 * 30000, SDS-PAGE. FbpC2: 1 * 30000, SDS-PAGE); Mycobacterium tuberculosis [Kreme 2002]

Molecular weight:
- 25000 Da (SDS-PAGE, gel filtration); Mycolicibacterium smegmatis [Sathyamoorthy 1987]
- 30000 Da (FbpA: SDS-PAGE, Western Blot, aminoacid sequence. FbpB: aminoacid sequence. FbpC2: SDS-PAGE, Western Blot, aminoacid sequence); Mycobacterium tuberculosis [Kreme 2002]
- 32000 Da (SDS-PAGE); Mycolicibacterium smegmatis [Elamin 2009]
- 33000 Da (SDS-PAGE, detection of a fusion protein consiting of a His-tag and the mature Ag85A protein); Mycobacterium avium [Matsunaga 2008]

pH optimum:
- 5.7 (assay at); Mycolicibacterium smegmatis [Elamin 2009]
- 6.5-7; Mycolicibacterium smegmatis [Sathyamoorthy 1987]
- 7.4 (assay at); Mycobacterium avium [Matsunaga 2008]
- 7.5 (assay at); Mycobacterium avium, Mycobacterium tuberculosis, Mycobacterium leprae [Gobec 2007, Kovac 2006, Hiromasa 2008]

pH range:
- 5-9 (45% of maximal activity at pH 5.0, 30% of maximal activity at pH 9.0); Mycolicibacterium smegmatis [Sathyamoorthy 1987]

Temperature optimum:
- 37 °C; Mycolicibacterium smegmatis [Sathyamoorthy 1987]
- 37 °C (assay at); Mycobacterium avium, Mycobacterium tuberculosis, Mycobacterium leprae, Mycolicibacterium smegmatis [Gobec 2007, Kovac 2006, Hiromasa 2008, Matsunaga 2008, Elamin 2009]

Temperature range:
- 25-55 °C (75% of maximal activity at 25°C, 12% at 55°C); Mycolicibacterium smegmatis [Sathyamoorthy 1987]

Stability:
- buffer of ionic strength of 0.1 M and above stabilizes; Mycolicibacterium smegmatis [Sathyamoorthy 1987]
- dithiothreitol, 1 mM, stabilizes; Mycolicibacterium smegmatis [Sathyamoorthy 1987]
- purification has to be carried out at 4°C; Mycolicibacterium smegmatis [Sathyamoorthy 1987]

Crystal structure:
- crystal structure of Ag85C covalently modified by esterase inhibitor tetrahydrolipstatin; Mycobacterium tuberculosis [Goins 2018]
- native protein, to 1.75 A resolution. Strucutre shows the presence of a unique loop that is absent from enzymes that transfer mycoloyl residues onto both trehalose and the cell wall arabinogalactan; Corynebacterium glutamicum [Huc 2013]
- three-dimensional model based on crystal structure of related enzymes, comparison of enzymes; Corynebacterium glutamicum, Corynebacterium efficiens [Adindla 2004]

Cloning:
- expressed as a His-tagged fusion protein; Mycobacterium avium [Matsunaga 2008]
- expressed in Escherichia coli as a His-tagged fusion protein; Mycobacterium avium, Mycobacterium leprae, Mycolicibacterium smegmatis [Hiromasa 2008, Elamin 2009]
- expression of Ag85A in baby hamster kidney cells and as His-tagged enzyme in Escherichia coli; Mycobacterium tuberculosis variant bovis [Romano 2006]
- expression of FbpA, FbpB and FbpC2 in Escherichia coli, FbpB poorly expressed due to differential efficiency of mRNA translation; Mycobacterium tuberculosis [Kreme 2002]
- recombinant expression as C-terminally His-tagged enzyme; Mycobacterium tuberculosis [Warrier 2012]

Purification:
- ammonium sulfate fractionation, gel filtration and Sephadex column chromatography; Mycolicibacterium smegmatis [Sathyamoorthy 1987]
- native enzyme from strain BCG, recombinant enzyme from Escherichia coli; Mycobacterium tuberculosis variant bovis [Romano 2006]
- recombinant proteins purified by affinity chromatography on Ni2+ charged His-trap columns; Mycobacterium tuberculosis [Kreme 2002]
- using Ni-NTA chromatography; Mycobacterium avium, Mycobacterium leprae [Hiromasa 2008, Matsunaga 2008]
- using Ni-NTA chromatography and by applying a linear imidazole gradient from 10 to 500 mM. The final purification step contains gel filtration on a Superdex 200 column; Mycolicibacterium smegmatis [Elamin 2009]

Application:
- biotechnology (an enzyme assay using the natural substrate trehalose dimycolate is developed. The colorimetric assay is based on the quantification of glucose from the degradation of trehalose, which is the product from catalytic activity of antigen 85A. This assay is suitable for robust high-throughput screening (HTS) for compound library screening against mycolyltransferase. The assay has a very low coefficient of variance (0.04) in 96-well plates and shows a Z' factor of 0.67-0.73, indicating the robustness of the assay); Mycolicibacterium smegmatis [Elamin 2009]
- drug development (antigen 85 proteins are potential drug targets); Mycobacterium tuberculosis [Gahoi 2012]
- medicine (the enzyme is immunogenic in C57BL/6 mice and effective as tuberculosis vaccine, usage of vaccines combining mycolyl-transferase Ag85A and phosphate transport receptor PstS-3, overview); Mycobacterium tuberculosis variant bovis [Romano 2006]

Enzyme: EC 2.3.1.122: trehalose O-mycolyltransferase.
Class: Transferases > Acyltransferases > Transferring groups other than aminoacyl groups
Synonyms: Ag85A, ag85C, alpha,alpha'-trehalose 6-monomycolate:alpha,alpha'-trehalose mycolyltransferase, antigen 85A, antigen 85C, cg0413, CMT1, corynomycoloyl transferase C, FbpA mycolyltransferase, mycoloyl transferase, mycolyl-transferase Ag85A, mycolyltransferase, mycolyltransferase, trehalose 6-monomycolate-trehalose, MytC
MetaCyc pathways: mycolate biosynthesis
Protein:
- Mycolicibacterium smegmatis, Mycobacterium tuberculosis, Corynebacterium efficiens, Corynebacterium glutamicum, Mycobacterium avium, Mycobacterium tuberculosis variant bovis, Mycobacterium leprae [Sathyamoorthy 1987, Wilkinson 2001, Kreme 2002, Adindla 2004, Kacem 2004, Gobec 2007, Romano 2006, Hiromasa 2008, Elamin 2009, Gahoi 2012, Backus 2011]
- B0I1V1; Mycobacterium avium [Matsunaga 2008]
- Cgl0343 (Q8NTG4); Corynebacterium glutamicum, Corynebacterium glutamicum DSM 20300 [Huc 2013]
- fbpA (P9WQP3) (cf. EC 2.3.1.20); Mycobacterium tuberculosis, Mycobacterium tuberculosis H37Rv [Pant 2020]
- fbpC (P9WQN8) (cf. EC 2.3.1.20); Mycobacterium tuberculosis, Mycobacterium tuberculosis CDC 1551 [Goins 2018]
- fbpC (P9WQN9); Mycobacterium tuberculosis, Mycobacterium tuberculosis H37Rv [Kovac 2006]
- fbpC (P9WQN9) (and clinical isolates MT103 and MYC1554, dru-resistant Ag85C mutants); Mycobacterium tuberculosis, Mycobacterium tuberculosis H37Rv [Warrier 2012]
Names used:
- Ag85A; Mycobacterium avium [Matsunaga 2008]
- ag85C; Mycobacterium avium, Mycobacterium tuberculosis [Gobec 2007, Warrier 2012, Backus 2011]
- ag85C (cf. EC 2.3.1.20); Mycobacterium tuberculosis [Goins 2018]
- ag85C cf. EC 2.3.1.20; Mycobacterium tuberculosis [Pant 2020]
- antigen 85A; Mycobacterium avium, Mycolicibacterium smegmatis [Matsunaga 2008, Elamin 2009]
- antigen 85C; Mycobacterium avium, Mycobacterium tuberculosis [Gobec 2007, Kovac 2006, Gahoi 2012, Goins 2018]
- cg0413; Corynebacterium glutamicum [Huc 2013]
- CMT1; Corynebacterium glutamicum [Huc 2013]
- corynomycoloyl transferase C; Corynebacterium glutamicum [Huc 2013]
- FbpA mycolyltransferase; Mycobacterium avium, Mycobacterium leprae [Hiromasa 2008]
- mycoloyl transferase; Mycobacterium tuberculosis [Warrier 2012]
- mycolyl-transferase Ag85A; Mycobacterium tuberculosis variant bovis [Romano 2006]
- mycolyltransferase; Mycobacterium avium, Mycobacterium tuberculosis, Mycolicibacterium smegmatis [Gobec 2007, Kovac 2006, Matsunaga 2008, Elamin 2009, Gahoi 2012]
- MytC; Corynebacterium glutamicum [Huc 2013]

References:
[Sathyamoorthy 1987] Sathyamoorthy, N.; Takayama, K. Purification and characterization of a novel mycolic acid exchange enzyme from Mycobacterium smegmatis (1987), J. Biol. Chem., 262, 13417-13423.
[Wilkinson 2001] Wilkinson, R.J.; DesJardin, L.E.; Islam, N.; Gibson, B.M.; Kanost, R.A.; Wilkinson, K.A.; Poelman, D.; EisenachK.D.; Toossi, Z. An increase in expression of a tuberculosis mycolyl transferase gene (fbpB) gene occurs early after infection of human monocytes (2001), Mol. Microbiol., 39, 813-821.
[Kreme 2002] Kreme, L.; Maughan, W.N.; Wilson, R.A.; Dover, L.G.; Besra, G.S. The M. tuberculosis antigen 85 complex and mycolyltransferase activity (2002), Lett. Appl. Microbiol., 34, 233-237.
[Adindla 2004] Adindla, S.; Guruprasad, K.; Guruprasad, L. Three-dimensional models and structure analysis of corynemycolyltransferases in Corynebacterium glutamicum and Corynebacterium efficiens (2004), Int. J. Biol. Macromol., 34, 181-189.
[Kacem 2004] Kacem, R.; De Sousa-D'Auria, C.; Tropis, M.; Chami, M.; Gounon, P.; Leblon, G.; Houssin, C.; Daffe, M. Importance of mycoloyltransferases on the physiology of Corynebacterium glutamicum (2004), Microbiology, 150, 73-84.
[Gobec 2007] Gobec, S.; Plantan, I.; Mravljak, J.; Svajger, U.; Wilson, R.A.; Besra, G.S.; Soares, S.L.; Appelberg, R.; Kikelj, D. Design, synthesis, biochemical evaluation and antimycobacterial action of phosphonate inhibitors of antigen 85C, a crucial enzyme involved in biosynthesis of the mycobacterial cell wall (2007), Eur. J. Med. Chem., 42, 54-63.
[Romano 2006] Romano, M.; Roupie, V.; Wang, X.M.; Denis, O.; Jurion, F.; Adnet, P.; Laali, R.; Huygen, K. Immunogenicity and protective efficacy of tuberculosis DNA vaccines combining mycolyl-transferase Ag85A and phosphate transport receptor PstS-3 (2006), Immunology, 118, 321-332.
[Kovac 2006] Kovac, A.; Wilson, R.A.; Besra, G.S.; Filipic, M.; Kikelj, D.; Gobec, S. New lipophilic phthalimido- and 3-phenoxybenzyl sulfonates: inhibition of antigen 85C mycolyltransferase activity and cytotoxicity (2006), J. Enzyme Inhib. Med. Chem., 21, 391-397.
[Hiromasa 2008] Hiromasa, Y.; Yan, X.; Roche, T.E. Specific ion influences on self-association of pyruvate dehydrogenase kinase isoform 2 (PDHK2), binding of PDHK2 to the L2 lipoyl domain, and effects of the lipoyl group-binding site inhibitor, Nov3r (2008), Biochemistry, 47, 2312-2324.
[Matsunaga 2008] Matsunaga, I.; Naka, T.; Talekar, R.; McConnell, M.; Katoh, K.; Nakao, H.; Otsuka, A.; Behar, S.; Yano, I.; Moody, D.; Sugita, M. Mycolyltransferase-mediated glycolipid exchange in mycobacteria (2008), J. Biol. Chem., 283, 28835-28841.
[Elamin 2009] Elamin, A.; Stehr, M.; Oehlmann, W.; Singh, M. The mycolyltransferase 85A, a putative drug target of Mycobacterium tuberculosis: Development of a novel assay and quantification of glycolipid-status of the mycobacterial cell wall (2009), J. Microbiol. Methods, 79, 358-363.
[Warrier 2012] Warrier, T.; Tropis, M.; Werngren, J.; Diehl, A.; Gengenbacher, M.; Schlegel, B.; Schade, M.; Oschkinat, H.; Daffe, M.; Hoffner, S.; Eddine, A.N.; Kaufmann, S.H. Antigen 85C inhibition restricts Mycobacterium tuberculosis growth through disruption of cord factor biosynthesis (2012), Antimicrob. Agents Chemother., 56, 1735-1743.
[Gahoi 2012] Gahoi, S.; Mandal, R.S.; Ivanisenko, N.; Shrivastava, P.; Jain, S.; Singh, A.K.; Raghunandanan, M.V.; Kanchan, S.; Taneja, B.; Mandal, C.; Ivanisenko, V.A.; Kumar, A.; Kumar, R.; Open Source Drug Discovery Consortium; Ramachandran, S. Computational screening for new inhibitors of M. tuberculosis mycolyltransferases antigen 85 group of proteins as potential drug targets (2012), J. Biomol. Struct. Dyn., 1, 30-43.
[Backus 2011] Backus, K.M.; Boshoff, H.I.; Barry, C.S.; Boutureira, O.; Patel, M.K.; DHooge, F.; Lee, S.S.; Via, L.E.; Tahlan, K.; Barry, C.E.; Davis, B.G. Uptake of unnatural trehalose analogs as a reporter for Mycobacterium tuberculosis (2011), Nat. Chem. Biol., 7, 228-235.
[Huc 2013] Huc, E.; de Sousa-DAuria, C.; de la Sierra-Gallay, I.L.; Salmeron, C.; van Tilbeurgh, H.; Bayan, N.; Houssin, C.; Daffe, M.; Tropis, M. Identification of a mycoloyl transferase selectively involved in O-acylation of polypeptides in Corynebacteriales (2013), J. Bacteriol., 195, 4121-4128.
[Goins 2018] Goins, C.M.; Dajnowicz, S.; Smith, M.D.; Parks, J.M.; Ronning, D.R. Mycolyltransferase from Mycobacterium tuberculosis in covalent complex with tetrahydrolipstatin provides insights into antigen 85 catalysis (2018), J. Biol. Chem., 293, 3651-3662 .
[Pant 2020] Pant, R.; Joshi, A.; Maiti, P.; Nand, M.; Pande, V.; Chandra, S. Identification of potential mycolyltransferase Ag85C inhibitors of Mycobacterium tuberculosis H37Rv via virtual high throughput screening and binding free energy studies (2020), J. Mol. Graph. Model., 98, 107584 .